CCT4: pathway-derived functional interactions
Reactome functional interaction network. Organism: Homo sapiens.

CCT4 acts on [activation] BBIP1, BBS1, BBS2, BBS4, BBS5, BBS7, BBS9, TTC8.
CCT4 is acted on by [expression control] TAF1.
CCT4 is functionally linked, without direction, to [same complex, shared input] ACTB, CCNE1, DCAF7, GNB1, GNB2, GNB3, GNB4, GNB5, HDAC3, PDCL, RGS7, RGS9, SPHK1, STAT3, TP53, TUBA1A, TUBA1C, TUBA3D, TUBA4A, TUBB1, TUBB2A, TUBB2B, TUBB3, TUBB4A, TUBB4B, TUBB6, WRAP53.
CCT4 is functionally linked, without direction, to [same complex] BBS10, BBS12, CCT2, CCT3, CCT5, CCT6A, CCT7, CCT8, MKKS, TCP1, TUBA1B, TUBA3E, TUBA4B, TUBA8, TUBAL3.
CCT4 is functionally linked, without direction, to [shared input] PFDN1, PFDN2, PFDN4, PFDN5, PFDN6, VBP1.